Pathway figure: The long chain polyunsaturated fatty acid biosynthetic pathway from Alpha-linolenic (18:3n-3) and linoleic (18:2n-6) acids
Paper: CRISPR/Cas9-mediated editing of Δ5 and Δ6 desaturases impairs Δ8-desaturation and docosahexaenoic acid synthesis in Atlantic salmon (Salmo salar L.). Alex K. Datsomor, et al. Sci Rep. 2019;9:16888. PMC6858459, F1

Caption: The long chain polyunsaturated fatty acid biosynthetic pathway from α-linolenic (18:3n-3) and linoleic (18:2n-6) acids. Enzymes that are mutated by CRISPR/Cas9 in the current study are in bold. The activities of the LC-PUFA synthetic enzymes in the pathway have previously been deduced in vitro through heterologous expression in S. cerevisiae of Atlantic salmon Δ6fads2-a, Δ6fads2-b and Δ6fads2-c, and of elovl2 and elovl5 (elovl5a and elovl5b),. Additionally, salmon Δ6fads2-b and Δ6fads2-c have been shown to encode proteins that possess Δ8-desaturation activity in vitro, converting 20:3n-3 and 20:2n-6 to 20:4n-3 and 20:3n-6 respectively. Elovl5 is believed to convert 18:3n-3 and 18:2n-6 to 20:3n-3 and 20:2n-6 respectively. PUFAs that are affected by the CRISPR/Cas9 mutations in our study are marked with arrows. Fatty acids that have accumulated in both of our mutants, Δ6abc/5Mt and Δ6bcMt are marked with bold green arrows and those that accumulated mostly in only Δ6abc/5Mt are marked with narrow green arrows. LC-PUFA that has shown reduced percentage composition in Δ6abc/5Mt is marked with a red arrow.
